Cross-regulation of ferroptosis and immunogenic cell death in tumor microenvironment
Research progress on the cross-regulation between ferroptosis and immunogenic cell death in tumor micro-environment. Weitao Liu, et al. Front Oncol. 2025;15(NA). PMC12174911, F1

Schematic diagram of cross-regulation of ferroptosis and immunogenic cell death in tumor microenvironment. (In the tumor microenvironment, ferroptosis and immunogenic death are cross-regulated through complex mechanisms. In the core pathway of ferroptosis, RSL3 can regulate the GPX4 levels of M1 and M2 macrophages, causing lipid peroxidation and thus promoting ferroptosis. The specific mechanism is as follows: M1 macrophages highly express INOS, which catalyzes the production of a large amount of NO, which promotes lipid peroxidation—a core process of ferroptosis—thereby promoting ferroptosis of tumor cells; M2 macrophages have low expression of INOS and produce little NO, which makes it difficult to effectively induce lipid peroxidation and inhibit ferroptosis. Meanwhile, DMF further promotes lipid peroxidation by reducing intracellular GSH and GPX4 levels and upregulating 5-LOX, which strengthens the ferroptosis process. In terms of immunogenic death, tumor cells release DAMPs such as HMGB1 and ATP when undergoing ferroptosis, and these molecules can activate the immune response. For example, IFN-γ secreted by CD8+ T cells regulates SLC7A11 and ACSL4 through the STAT1-IRF1 pathway, which not only affects ferroptosis-related metabolism but also promotes immune activation. The cross-regulatory network between the two is manifested in many ways. On the one hand, immune cells are involved in the regulation of ferroptosis. M1 and M2 macrophages affect lipid peroxidation through GPX4, thereby regulating the occurrence of ferroptosis. Neutrophil-derived substances such as MPO are also involved in the ferroptosis process. On the other hand, ferroptosis affects the immune microenvironment. Ferroptosis-related signals such as GPX4 downregulation can activate immunosuppressive cells such as PMN-MDSC, leading to immunosuppression. The release of DAMPs, on the other hand, activates the immune response, forming a two-way regulation of “ferroptosis-immune activation-microenvironment remodeling” that ultimately affects tumor development). (Created by Figdraw)

Text mining of the figure suggests these Homo sapiens genes: GPX4, MPO, HMGB1
